MNXR169867: phosphatidyl-myo-inositol dimannoside synthase

Reaction: GDP (MNXM1103285) + H(+) (MNXM1) + a 2-O-(alpha-D-mannosyl)-6-O-(6-O-acyl-alpha-D-mannosyl)-1-phosphatidyl-1D-myo-inositol (MNXM480742) = GDP-alpha-D-mannose (MNXM1104188) + a 1,2-diacyl-sn-glycero-3-phospho-[alpha-D-6-acyl-mannopyranosyl-(1<->6)-D-myo-inositol] (MNXM7024)
Mass and charge balanced.
Compounds:
- GDP (MNXM1103285; chebi:58189), C10H12N5O11P2, charge -3, SMILES NC1=NC2=C(N=CN2[C@@H]2O[C@H](COP(=O)([O-])OP(=O)([O-])[O-])[C@@H](O)[C@H]2O)C(=O)N1
- H(+) (MNXM1; mnx:PROTON), H, charge 1, SMILES [H+]
- a 2-O-(alpha-D-mannosyl)-6-O-(6-O-acyl-alpha-D-mannosyl)-1-phosphatidyl-1D-myo-inositol (MNXM480742; chebi:136625), C24H35O24P*3, charge -1, SMILES [*]C(=O)OC[C@H](COP(=O)([O-])O[C@@H]1[C@H](O[C@H]2O[C@H](COC([*])=O)[C@@H](O)[C@H](O)[C@@H]2O)[C@H](O)[C@@H](O)[C@H](O)[C@H]1O[C@H]1O[C@H](CO)[C@@H](O)[C@H](O)[C@@H]1O)OC([*])=O
- GDP-alpha-D-mannose (MNXM1104188; chebi:57527), C16H23N5O16P2, charge -2, SMILES NC1=NC2=C(N=CN2[C@@H]2O[C@H](COP(=O)([O-])OP(=O)([O-])O[C@H]3O[C@H](CO)[C@@H](O)[C@H](O)[C@@H]3O)[C@@H](O)[C@H]2O)C(=O)N1
- a 1,2-diacyl-sn-glycero-3-phospho-[alpha-D-6-acyl-mannopyranosyl-(1<->6)-D-myo-inositol] (MNXM7024; chebi:88053), C18H25O19P*3, charge -1, SMILES [*]C(=O)OC[C@H](COP(=O)([O-])O[C@H]1[C@H](O)[C@@H](O)[C@H](O)[C@@H](O)[C@H]1O[C@H]1O[C@H](COC([*])=O)[C@@H](O)[C@H](O)[C@@H]1O)OC([*])=O
EC numbers: 2.4.1.346 (phosphatidyl-myo-inositol dimannoside synthase)

The same reaction in each source database:
- Rhea 52444: a 1,2-diacyl-sn-glycero-3-phospho-[alpha-D-6-acyl-mannopyranosyl-(1<->6)-D-myo-inositol] + GDP-alpha-D-mannose = a 2-O-(alpha-D-mannosyl)-6-O-(6-O-acyl-alpha-D-mannosyl)-1-phosphatidyl-1D-myo-inositol + GDP + H(+)
- ModelSEED rxn45977: GDP-mannose + Phosphatidyl-myo-inositol-6-acyl-mannose = GDP + Phosphatidyl-myo-inositol-Man-6-acyl-Man
